AADAC (Homo sapiens): relations recorded in Comparative Toxicogenomics Database
Gene-to-gene relations here were derived automatically, often by joining two papers through a shared chemical. They need not mean that one gene acts on the other.

AADAC controls consumption of flutamide [PMID 22207054]; phenacetin [PMID 20542992, 22207054, 22813719]; rifabutin [PMID 21856291]; rifampicin [PMID 21856291, 22207054]; rifapentine [PMID 21856291].
AADAC controls expression of CYP3A4 [PMID 21856291].
AADAC has its expression controlled by PPARA [PMID 16197558, 19710929].
AADAC is affected by 17beta-estradiol [PMID 20106945]; 2,2',5,5'-tetrachlorobiphenyl [PMID 36804509]; 2,3,7,8-tetrachlorodibenzodioxine [PMID 11489354, 20106945]; Clofop [PMID 16197558]; Lactic Acid [PMID 30851411]; N(alpha)-methyl-L-tryptophan [PMID 31054353]; Phosphorus [PMID 17715259]; Rosiglitazone [PMID 23166672, 25572481]; aflatoxin B1 [PMID 27153756]; bis-4-nitrophenyl phosphate [PMID 21856291]; bisphenol A [PMID 31601247]; cadmium atom [PMID 35301059]; cyclosporin A [PMID 20106945]; dicrotophos [PMID 28302478]; diisopropyl fluorophosphate [PMID 21856291]; fenofibrate [PMID 25572481]; folic acid [PMID 24657277]; fulvestrant [PMID 31601247]; methotrexate [PMID 24657277]; methylisothiazolinone [PMID 31629900]; paracetamol [PMID 29067470]; paricalcitol [PMID 17715259]; phenylmethanesulfonyl fluoride [PMID 21856291]; physostigmine [PMID 21856291]; pirinixic acid [PMID 19710929].
AADAC is affected by silicon dioxide [PMID 23806026, 25895662]; sodium arsenite [PMID 25879800, 29301061]; sodium fluoride [PMID 21856291]; troglitazone [PMID 25572481]; urethane [PMID 28818685]; valproic acid [PMID 29154799].